SPICE1 (Homo sapiens): relations recorded in Comparative Toxicogenomics Database
Gene-to-gene relations here were derived automatically, often by joining two papers through a shared chemical. They need not mean that one gene acts on the other.

SPICE1 is affected by Arsenic [PMID 25304211]; Arsenic Trioxide [PMID 15761015, 30093655]; CGP 52608 [PMID 28238834]; FR900359 [PMID 37730182]; Zinc deficiency [PMID 16870260]; acrylamide [PMID 32763439]; aflatoxin B1 [PMID 27153756]; all-trans-retinoic acid [PMID 30093655, 33167477]; aristolochic acid A [PMID 33212167]; bisphenol F [PMID 31601247]; butanal [PMID 26079696]; caffeine [PMID 35688186]; cisplatin [PMID 27392435]; dicrotophos [PMID 28302478]; doxorubicin [PMID 29803840]; ethyl methanesulfonate [PMID 23649840]; methyl methanesulfonate [PMID 23649840]; paracetamol [PMID 22230336, 33387578]; urethane [PMID 28818685]; valproic acid [PMID 23179753, 25979313, 29154799]; zinc dichloride [PMID 16870260].
SPICE1 is in a complex with RORA.